The SlmiR168-mediated SlAGO1A regulation upon K+ deficiency stress response
miR168 targets Argonaute1A mediated miRNAs regulation pathways in response to potassium deficiency stress in tomato. Xin Liu, et al. BMC Plant Biol. 2020;20:477. PMC7574427, F11

Hypothetical model of the SlmiR168-mediated SlAGO1A regulation upon K+ deficiency stress response. SlAGO1A regulation by SlmiR168 is involved in various processes, including root growth, the CTK signalling pathway, and the ABA signalling pathway, by influencing the regulatory pathways of other miRNAs (e.g., ath-miR171a, stu-miR530, stu-miR384, ppe-miR858 and stu-miR8007b)
